# CPFPX
Type: synthetic organic

Targets:
- A1 receptor [Adora1] (antagonist, selective; pKi 9.2; rat; PMID 12408725)
- A1 receptor [ADORA1] (antagonist, selective; pKi 8.9; human; PMID 12408725)
- A2A receptor [Adora2a] (antagonist, selective; pKi 6.1; rat; PMID 12408725)
- A2A receptor [ADORA2A] (antagonist, selective; pKi 6.0; human; PMID 12408725)